L-Metanephrine (cpd03317) in ModelSEED biochemistry

formula C10H16NO3, charge 1, mass 198.0; SMILES C[NH2+]C[C@H](O)c1ccc(O)c(OC)c1; InChIKey JWJCTZKFYGDABJ-VIFPVBQESA-O

Synonyms: (R)-metanephrine; (R)-metanephrinium; N-methyl-(R)-normetanephrine; metanephrine

KEGG C05588; MetaCyc CPD-11877; ChEBI 189646; BiGG mepi

Formed in:
- S-Adenosyl-L-methionine + L-Adrenaline <=> S-Adenosyl-homocysteine + H+ + L-Metanephrine (rxn02088, EC 2.1.1.6)
- S-Adenosyl-L-methionine + L-Normetanephrine <=> S-Adenosyl-homocysteine + H+ + L-Metanephrine (rxn56974)
Consumed in:
- H2O + O2 + L-Metanephrine => H2O2 + Methanamine + 3-Methoxy-4-hydroxyphenylglycolaldehyde (rxn03346, EC 1.4.3.4)